EC 2.1.1.100: protein-S-isoprenylcysteine O-methyltransferase (BRENDA) (part 3 of 5)
Reaction: S-adenosyl-L-methionine + protein C-terminal S-farnesyl-L-cysteine = S-adenosyl-L-homocysteine + protein C-terminal S-farnesyl-L-cysteine methyl ester

Cushman, I.; Casey, P.J. RHO methylation matters: a role for isoprenylcysteine carboxylmethyltransferase in cell migration and adhesion (2011), Cell Adh. Migr., 5, 11-15.
Organisms: Homo sapiens
Substrates and products: S-adenosyl-L-methionine + protein C-terminal S-farnesyl-L-cysteine -> S-adenosyl-L-homocysteine + protein C-terminal S-farnesyl-L-cysteine methyl ester
Function: malfunction (cell migration and adhesion are impaired by enzyme inhibition (the actin cytoskeleton remains unorganized and lacks peripgeral actin filaments and stress fiber formation in the interior of the cell)); physiological function (isoprenylcysteine carboxylmethyltransferase plays a role in cell migration and adhesion)
Localisation: membrane (an integral membrane protein)
Source tissue: MDA-MB-231 cell
Names used: Icmt; isoprenylcysteine carboxylmethyltransferase

Griggs, A.M.; Hahne, K.; Hrycyna, C.A. Functional oligomerization of the Saccharomyces cerevisiae isoprenylcysteine carboxyl methyltransferase, Ste14p (2010), J. Biol. Chem., 285, 13380-13387.
Organisms: Saccharomyces cerevisiae
Substrates and products: S-adenosyl-L-methionine + protein C-terminal S-farnesyl-L-cysteine -> S-adenosyl-L-homocysteine + protein C-terminal S-farnesyl-L-cysteine methyl ester
Specific activity: 0.755 µmol/min/mg (wild type enzyme, at pH and °C)
Localisation: endoplasmic reticulum; membrane (an integral membrane protein)
Variants: E213Q (the mutant is enzymatically almost inactive (5% activity compared to the wild type)); L81F (the mutant shows little to no in vitro methyltransferase activity)
Subunits: homodimer (2 * 23000, untagged enzyme, SDS-PAGE); homodimer (2 * 35000, His-tagged enzyme, SDS-PAGE)
Molecular weight: 23000 Da (2 * 23000, untagged enzyme, SDS-PAGE); 35000 Da (2 * 35000, His-tagged enzyme, SDS-PAGE)
Cloning: expressed in Saccharomyces cerevisiae strain SM1188
Purification: Talon metal affinity bead chromatography
Names used: Icmt; isoprenylcysteine carboxyl methyltransferase; Ste14p

Go, M.L.; Leow, J.L.; Gorla, S.K.; Schueller, A.P.; Wang, M.; Casey, P.J. Amino derivatives of indole as potent inhibitors of isoprenylcysteine carboxyl methyltransferase (2010), J. Med. Chem., 53, 6838-6850.
Organisms: Homo sapiens
Substrates and products: S-adenosyl-L-methionine + biotin-farnesyl-L-cysteine -> S-adenosyl-L-homocysteine + biotin-farnesyl-L-cysteine methyl ester
Inhibitors (-): (1-octyl-5-m-tolyl-1H-indol-3-yl)methanamine; 1-(2-methylidenebut-3-en-1-yl)-5-(3-methylphenyl)-3-(morpholin-4-ylmethyl)-1H-indole; 1-(2-methylidenebut-3-en-1-yl)-5-(3-methylphenyl)-3-(piperidin-1-ylmethyl)-1H-indole; 1-(3-methylbut-2-enyl)-5-m-tolyl-1H-indole; 1-octyl-5-m-tolyl-1H-indole; 1-octyl-5-m-tolyl-1H-indole-3-carboxamide; 2-(1-octyl-1H-indol-3-yl)acetamide; 2-(1-octyl-5-phenyl-1H-indol-3-yl)acetamide; 2-(5-(3-ethoxyphenyl)-1-octyl-1H-indol-3-yl)-N,N-diethylacetamide; 2-(5-fluoro-1-(3-methylbut-2-enyl)-1H-indol-3-yl)acetamide; 2-(5-fluoro-1-octyl-1H-indol-3-yl)acetamide; 2-[5-(2-methylphenyl)-1-octyl-1H-indol-3-yl]acetamide; 2-[5-(3-ethoxyphenyl)-1-octyl-1H-indol-3-yl]acetamide; 2-[5-(3-methoxyphenyl)-1-octyl-1H-indol-3-yl]acetamide; 2-[5-(3-methylphenyl)-1-octyl-1H-indol-3-yl]-1-(4-methylpiperazin-1-yl)ethanone; 2-[5-(3-methylphenyl)-1-octyl-1H-indol-3-yl]-1-(piperidin-1-yl)ethanone; 2-[5-(3-methylphenyl)-1-octyl-1H-indol-3-yl]-1-(pyrrolidin-1-yl)ethanone; 2-[5-(3-methylphenyl)-1-[3-(trifluoromethyl)benzyl]-1H-indol-3-yl]acetamide; 2-[5-(3-methylphenyl)-1H-indol-3-yl]acetamide; 2-[5-(4-methylphenyl)-1-octyl-1H-indol-3-yl]acetamide; 3-(1-octyl-5-m-tolyl-1H-indol-3-yl)propanamide; 5-(3-methylphenyl)-1-octyl-3-(piperidin-1-ylmethyl)-1H-indole; 5-(3-methylphenyl)-1-octyl-3-(pyrrolidin-1-ylmethyl)-1H-indole; 5-(3-methylphenyl)-3-(morpholin-4-ylmethyl)-1-octyl-1H-indole; 5-(3-methylphenyl)-3-[(4-methylpiperazin-1-yl)methyl]-1-octyl-1H-indole; cysmethynil; ethyl [5-(3-methylphenyl)-1-octyl-1H-indol-3-yl]acetate; methyl [5-(3-methylphenyl)-1-octyl-1H-indol-3-yl]acetate; N,N-diethyl-2-(5-(3-methoxyphenyl)-1-octyl-1H-indol-3-yl)acetamide; N,N-diethyl-2-[5-(3-methylphenyl)-1-octyl-1H-indol-3-yl]acetamide; N,N-dimethyl-1-[5-(3-methylphenyl)-1-octyl-1H-indol-3-yl]methanamine; N,N-dimethyl-2-[5-(3-methylphenyl)-1-octyl-1H-indol-3-yl]acetamide; N-((1-octyl-5-m-tolyl-1H-indol-3-yl)methyl)methanesulfonamide; N-(2-methylidenebut-3-en-1-yl)-2-[5-(3-methylphenyl)-1-[3-(trifluoromethyl)benzyl]-1H-indol-3-yl]acetamide; N-ethyl-N-((1-(3-methylbut-2-enyl)-1H-indol-3-yl)methyl) ethanamine; N-ethyl-N-((5-fluoro-1-(3-methylbut-2-enyl)-1H-indol-3-yl)methyl)ethanamine; N-ethyl-N-[(5-fluoro-1-octyl-1H-indol-3-yl)methyl]-ethanamine; N-ethyl-N-[[1-(2-methylidenebut-3-en-1-yl)-5-(3-methylphenyl)-1H-indol-3-yl]methyl]ethanamine; N-ethyl-N-[[5-(2-methylphenyl)-1-octyl-1H-indol-3-yl]methyl]ethanamine; N-ethyl-N-[[5-(3-methylphenyl)-1-octyl-1H-indol-3-yl]methyl]ethanamine; N-ethyl-N-[[5-(4-methylphenyl)-1-octyl-1H-indol-3-yl]methyl]ethanamine; N-methyl-N-[[5-(3-methylphenyl)-1-octyl-1H-indol-3-yl]methyl]propan-2-amine; N-[(1-octyl-5-m-tolyl-1H-indol-3-yl)methyl]acetamide; N-[(2E)-3,7-dimethylocta-2,6-dien-1-yl]-2-[5-(3-methylphenyl)-1-[3-(trifluoromethyl)benzyl]-1H-indol-3-yl]acetamide; N-[[5-(3-methylphenyl)-1-octyl-1H-indol-3-yl]methyl]-N-(propan-2-yl)propan-2-amine; N-[[5-(3-methylphenyl)-1-octyl-1H-indol-3-yl]methyl]-N-propylpropan-1-amine
IC50: 0.0005 mM for 5-(3-methylphenyl)-1-octyl-3-(pyrrolidin-1-ylmethyl)-1H-indole (in 100 mM HEPES buffer pH 7.4, 5 mM MgCl2, and 0.1 mM EDTA, at 37°C); 0.0006 mM for N-ethyl-N-[[5-(2-methylphenyl)-1-octyl-1H-indol-3-yl]methyl]ethanamine (in 100 mM HEPES buffer pH 7.4, 5 mM MgCl2, and 0.1 mM EDTA, at 37°C); 0.0006 mM for N-ethyl-N-[[5-(4-methylphenyl)-1-octyl-1H-indol-3-yl]methyl]ethanamine (in 100 mM HEPES buffer pH 7.4, 5 mM MgCl2, and 0.1 mM EDTA, at 37°C); 0.0007 mM for N-ethyl-N-[[5-(3-methylphenyl)-1-octyl-1H-indol-3-yl]methyl]ethanamine (in 100 mM HEPES buffer pH 7.4, 5 mM MgCl2, and 0.1 mM EDTA, at 37°C); 0.0007 mM for 5-(3-methylphenyl)-1-octyl-3-(piperidin-1-ylmethyl)-1H-indole (in 100 mM HEPES buffer pH 7.4, 5 mM MgCl2, and 0.1 mM EDTA, at 37°C); 0.0007 mM for (1-octyl-5-m-tolyl-1H-indol-3-yl)methanamine (in 100 mM HEPES buffer pH 7.4, 5 mM MgCl2, and 0.1 mM EDTA, at 37°C); 0.0008 mM for N-[[5-(3-methylphenyl)-1-octyl-1H-indol-3-yl]methyl]-N-propylpropan-1-amine (in 100 mM HEPES buffer pH 7.4, 5 mM MgCl2, and 0.1 mM EDTA, at 37°C); 0.0008 mM for N,N-diethyl-2-(5-(3-methoxyphenyl)-1-octyl-1H-indol-3-yl)acetamide (in 100 mM HEPES buffer pH 7.4, 5 mM MgCl2, and 0.1 mM EDTA, at 37°C); 0.0009 mM for N-methyl-N-[[5-(3-methylphenyl)-1-octyl-1H-indol-3-yl]methyl]propan-2-amine (in 100 mM HEPES buffer pH 7.4, 5 mM MgCl2, and 0.1 mM EDTA, at 37°C); 0.0009 mM for 5-(3-methylphenyl)-3-[(4-methylpiperazin-1-yl)methyl]-1-octyl-1H-indole (in 100 mM HEPES buffer pH 7.4, 5 mM MgCl2, and 0.1 mM EDTA, at 37°C); 0.001 mM for 2-[5-(2-methylphenyl)-1-octyl-1H-indol-3-yl]acetamide (in 100 mM HEPES buffer pH 7.4, 5 mM MgCl2, and 0.1 mM EDTA, at 37°C); 0.001 mM for 2-[5-(4-methylphenyl)-1-octyl-1H-indol-3-yl]acetamide (in 100 mM HEPES buffer pH 7.4, 5 mM MgCl2, and 0.1 mM EDTA, at 37°C); 0.001 mM for 2-(5-(3-ethoxyphenyl)-1-octyl-1H-indol-3-yl)-N,N-diethylacetamide (in 100 mM HEPES buffer pH 7.4, 5 mM MgCl2, and 0.1 mM EDTA, at 37°C); 0.0011 mM for N-[(2E)-3,7-dimethylocta-2,6-dien-1-yl]-2-[5-(3-methylphenyl)-1-[3-(trifluoromethyl)benzyl]-1H-indol-3-yl]acetamide (in 100 mM HEPES buffer pH 7.4, 5 mM MgCl2, and 0.1 mM EDTA, at 37°C); 0.0012 mM for 2-[5-(3-methylphenyl)-1-octyl-1H-indol-3-yl]-1-(pyrrolidin-1-yl)ethanone (in 100 mM HEPES buffer pH 7.4, 5 mM MgCl2, and 0.1 mM EDTA, at 37°C); 0.0012 mM for 3-(1-octyl-5-m-tolyl-1H-indol-3-yl)propanamide (in 100 mM HEPES buffer pH 7.4, 5 mM MgCl2, and 0.1 mM EDTA, at 37°C); 0.0012 mM for N-((1-octyl-5-m-tolyl-1H-indol-3-yl)methyl)methanesulfonamide (in 100 mM HEPES buffer pH 7.4, 5 mM MgCl2, and 0.1 mM EDTA, at 37°C); 0.0013 mM for 2-[5-(3-ethoxyphenyl)-1-octyl-1H-indol-3-yl]acetamide (in 100 mM HEPES buffer pH 7.4, 5 mM MgCl2, and 0.1 mM EDTA, at 37°C); 0.0013 mM for N,N-dimethyl-1-[5-(3-methylphenyl)-1-octyl-1H-indol-3-yl]methanamine (in 100 mM HEPES buffer pH 7.4, 5 mM MgCl2, and 0.1 mM EDTA, at 37°C); 0.0014 mM for N,N-diethyl-2-[5-(3-methylphenyl)-1-octyl-1H-indol-3-yl]acetamide (in 100 mM HEPES buffer pH 7.4, 5 mM MgCl2, and 0.1 mM EDTA, at 37°C); 0.0015 mM for cysmethynil (in 100 mM HEPES buffer pH 7.4, 5 mM MgCl2, and 0.1 mM EDTA, at 37°C); 0.0015 mM for N,N-dimethyl-2-[5-(3-methylphenyl)-1-octyl-1H-indol-3-yl]acetamide (in 100 mM HEPES buffer pH 7.4, 5 mM MgCl2, and 0.1 mM EDTA, at 37°C); 0.0017 mM for N-[[5-(3-methylphenyl)-1-octyl-1H-indol-3-yl]methyl]-N-(propan-2-yl)propan-2-amine (in 100 mM HEPES buffer pH 7.4, 5 mM MgCl2, and 0.1 mM EDTA, at 37°C); 0.0017 mM for 2-[5-(3-methylphenyl)-1-octyl-1H-indol-3-yl]-1-(4-methylpiperazin-1-yl)ethanone (in 100 mM HEPES buffer pH 7.4, 5 mM MgCl2, and 0.1 mM EDTA, at 37°C); 0.0018 mM for 2-[5-(3-methylphenyl)-1-octyl-1H-indol-3-yl]-1-(piperidin-1-yl)ethanone (in 100 mM HEPES buffer pH 7.4, 5 mM MgCl2, and 0.1 mM EDTA, at 37°C); 0.0018 mM for 2-(1-octyl-5-phenyl-1H-indol-3-yl)acetamide (in 100 mM HEPES buffer pH 7.4, 5 mM MgCl2, and 0.1 mM EDTA, at 37°C); 0.0018 mM for N-[(1-octyl-5-m-tolyl-1H-indol-3-yl)methyl]acetamide (in 100 mM HEPES buffer pH 7.4, 5 mM MgCl2, and 0.1 mM EDTA, at 37°C)
IC50: 0.0019 mM for 2-[5-(3-methoxyphenyl)-1-octyl-1H-indol-3-yl]acetamide (in 100 mM HEPES buffer pH 7.4, 5 mM MgCl2, and 0.1 mM EDTA, at 37°C); 0.002 mM for 1-(2-methylidenebut-3-en-1-yl)-5-(3-methylphenyl)-3-(morpholin-4-ylmethyl)-1H-indole (in 100 mM HEPES buffer pH 7.4, 5 mM MgCl2, and 0.1 mM EDTA, at 37°C); 0.0021 mM for 1-(2-methylidenebut-3-en-1-yl)-5-(3-methylphenyl)-3-(piperidin-1-ylmethyl)-1H-indole (in 100 mM HEPES buffer pH 7.4, 5 mM MgCl2, and 0.1 mM EDTA, at 37°C); 0.0024 mM for N-ethyl-N-[[1-(2-methylidenebut-3-en-1-yl)-5-(3-methylphenyl)-1H-indol-3-yl]methyl]ethanamine (in 100 mM HEPES buffer pH 7.4, 5 mM MgCl2, and 0.1 mM EDTA, at 37°C); 0.0025 mM for 2-[5-(3-methylphenyl)-1-[3-(trifluoromethyl)benzyl]-1H-indol-3-yl]acetamide (in 100 mM HEPES buffer pH 7.4, 5 mM MgCl2, and 0.1 mM EDTA, at 37°C); 0.0027 mM for 5-(3-methylphenyl)-3-(morpholin-4-ylmethyl)-1-octyl-1H-indole (in 100 mM HEPES buffer pH 7.4, 5 mM MgCl2, and 0.1 mM EDTA, at 37°C); 0.0041 mM for N-ethyl-N-[(5-fluoro-1-octyl-1H-indol-3-yl)methyl]-ethanamine (in 100 mM HEPES buffer pH 7.4, 5 mM MgCl2, and 0.1 mM EDTA, at 37°C); 0.0065 mM for 2-(1-octyl-1H-indol-3-yl)acetamide (in 100 mM HEPES buffer pH 7.4, 5 mM MgCl2, and 0.1 mM EDTA, at 37°C); 0.007 mM for 2-(5-fluoro-1-octyl-1H-indol-3-yl)acetamide (in 100 mM HEPES buffer pH 7.4, 5 mM MgCl2, and 0.1 mM EDTA, at 37°C); 0.0077 mM for N-(2-methylidenebut-3-en-1-yl)-2-[5-(3-methylphenyl)-1-[3-(trifluoromethyl)benzyl]-1H-indol-3-yl]acetamide (in 100 mM HEPES buffer pH 7.4, 5 mM MgCl2, and 0.1 mM EDTA, at 37°C); 0.03 mM for 1-octyl-5-m-tolyl-1H-indole-3-carboxamide (in 100 mM HEPES buffer pH 7.4, 5 mM MgCl2, and 0.1 mM EDTA, at 37°C); 0.033 mM for 2-[5-(3-methylphenyl)-1H-indol-3-yl]acetamide (in 100 mM HEPES buffer pH 7.4, 5 mM MgCl2, and 0.1 mM EDTA, at 37°C); 0.035 mM for N-ethyl-N-((5-fluoro-1-(3-methylbut-2-enyl)-1H-indol-3-yl)methyl)ethanamine (in 100 mM HEPES buffer pH 7.4, 5 mM MgCl2, and 0.1 mM EDTA, at 37°C); 0.067 mM for N-ethyl-N-((1-(3-methylbut-2-enyl)-1H-indol-3-yl)methyl) ethanamine (in 100 mM HEPES buffer pH 7.4, 5 mM MgCl2, and 0.1 mM EDTA, at 37°C); 0.069 mM for 2-(5-fluoro-1-(3-methylbut-2-enyl)-1H-indol-3-yl)acetamide (in 100 mM HEPES buffer pH 7.4, 5 mM MgCl2, and 0.1 mM EDTA, at 37°C); 0.076 mM for methyl [5-(3-methylphenyl)-1-octyl-1H-indol-3-yl]acetate (in 100 mM HEPES buffer pH 7.4, 5 mM MgCl2, and 0.1 mM EDTA, at 37°C); 0.1 mM for ethyl [5-(3-methylphenyl)-1-octyl-1H-indol-3-yl]acetate (IC50 above 0.1 mM, in 100 mM HEPES buffer pH 7.4, 5 mM MgCl2, and 0.1 mM EDTA, at 37°C); 0.1 mM for 1-octyl-5-m-tolyl-1H-indole (IC50 above 0.1 mM, in 100 mM HEPES buffer pH 7.4, 5 mM MgCl2, and 0.1 mM EDTA, at 37°C); 0.1 mM for 1-(3-methylbut-2-enyl)-5-m-tolyl-1H-indole (IC50 above 0.1 mM, in 100 mM HEPES buffer pH 7.4, 5 mM MgCl2, and 0.1 mM EDTA, at 37°C)
Cloning: expressed in Sf9 insect cells
Names used: Icmt; isoprenylcysteine carboxyl methyltransferase

Judd, W.R.; Slattum, P.M.; Hoang, K.C.; Bhoite, L.; Valppu, L.; Alberts, G.; Brown, B.; Roth, B.; Ostanin, K.; Huang, L.; Wettstein, D.; Richards, B.; Willardsen, J.A. Discovery and SAR of methylated tetrahydropyranyl derivatives as inhibitors of isoprenylcysteine carboxyl methyltransferase (ICMT) (2011), J. Med. Chem., 54, 5031-5047.
Organisms: Homo sapiens
Substrates and products: S-adenosyl-L-methionine + N-acetyl-S-geranylgeranyl-L-cysteine -> S-adenosyl-L-homocysteine + N-acetyl-S-geranylgeranyl-L-cysteine methyl ester
Inhibitors (-): (3,5-difluoro-4-methoxyphenyl)-[2-(2,2-dimethyl-4-phenyltetrahydropyran-4-yl)ethyl]amine; (3-chloro-4-fluorophenyl)-[2-(2,2-dimethyl-4-phenyltetrahydropyran-4-yl)ethyl]amine; (3-chlorophenyl)-[2-(2,2-dimethyl-4-thiophen-2-yltetrahydropyran-4-yl)ethyl]amine; (4-chloro-3-fluorophenyl)-[2-(2,2-dimethyl-4-phenyltetrahydropyran-4-yl)ethyl]amine; (5-chloro-2-fluorophenyl)-[2-(2,2-dimethyl-4-phenyltetrahydropyran-4-yl)ethyl]amine; 1-(2,2-dimethyl-4-phenyltetrahydropyran-4-yl)-3-(3-fluorophenyl)thiourea; 1-(2,2-dimethyl-4-phenyltetrahydropyran-4-yl)-3-(3-methoxphenyl)urea; 1-(2,2-dimethyl-4-phenyltetrahydropyran-4-yl)-3-(3-methoxyphenyl)thiourea; 1-(2,2-dimethyl-4-phenyltetrahydropyran-4-yl)-3-phenylthiourea; 1-(3-chlorophenyl)-3-(2,2-dimethyl-4-phenyltetrahydropyran-4-yl)thiourea; 1-(3-chlorophenyl)-3-(2,2-dimethyl-4-phenyltetrahydropyran-4-yl)urea; 2-(2,2-dimethyl-4-phenyltetrahydropyran-4-yl)-N-(3-methoxyphenyl)acetamide; 2-(2,2-dimethyl-4-phenyltetrahydropyran-4-yl)-N-phenylacetamide; 2-[[2-(2,2-dimethyl-4-phenyltetrahydro-2H-pyran-4-yl)ethyl](phenyl)amino]-1-(furan-2-yl)ethanone; 3,4-dichloro-N-[2-(2,2-dimethyl-4-phenyltetrahydro-2Hpyran-4-yl)ethyl]aniline; 3,5-dichloro-N-[2-(2,2-dimethyl-4-phenyltetrahydro-2H-pyran-4-yl)ethyl]aniline; 3-chloro-4-methyl-N-[2-(2,2,6,6-tetramethyl-4-phenyl-4-piperidyl)ethyl]aniline; 3-chloro-4-methyl-N-[2-(4-phenyltetrahydro-2H-pyran-4-yl)-ethyl]aniline; 3-chloro-N-(3-chlorophenyl)-N-[2-(2,2,6,6-tetramethyl-4-phenyltetrahydropyran-4-yl)ethyl]aniline; 3-chloro-N-[2-(2,2,6,6-tetramethyl-4-phenyl-4-piperidyl)-ethyl]aniline; 3-chloro-N-[2-(2,2,6,6-tetramethyl-4-phenyltetrahydrothiopyran-4-yl)ethyl]aniline; 3-chloro-N-[2-(2,2-dimethyl-4-phenyltetrahydro-2H-pyran-4-yl)ethyl]-4-methylaniline; 3-chloro-N-[2-(2,2-dimethyl-4-phenyltetrahydro-2H-pyran-4-yl)ethyl]aniline; 3-chloro-N-[2-(4-phenyltetrahydro-2H-pyran-4-yl)ethyl]-aniline; 3-fluoro-N-[2-(2,2,6,6-tetramethyl-4-phenyl-4-piperidyl)-ethyl]aniline; 3-fluoro-N-[2-(4-phenyltetrahydro-2H-pyran-4-yl)ethyl]-aniline; 3-methoxy-N-[2-(2,2,6,6-tetramethyl-4-phenyl-4-piperidyl)-ethyl]aniline; 3-methoxy-N-[2-(2,2,6,6-tetramethyl-4-phenyltetrahydropyran-4-yl)ethyl]aniline; 3-methoxy-N-[2-(2,2,6,6-tetramethyl-4-phenyltetrahydrothiopyran-4-yl)ethyl]aniline; 3-methoxy-N-[2-(4-phenyltetrahydro-2H-pyran-4-yl)ethyl]-aniline; 3-methoxy-N-[2-[4-(4-methoxyphenyl)-2,2-dimethyltetrahydro-2H-pyran-4-yl]ethyl]aniline; 3-methyl-N-[2-(4-phenyltetrahydro-2H-pyran-4-yl)ethyl]-aniline; 3-tert-butyl-N-[2-(2,2-dimethyl-4-phenyltetrahydro-2H-pyran-4-yl)ethyl]aniline; 3-[2-(2,2-dimethyl-4-phenyltetrahydropyran-4-yl)ethylamino]benzoic acid; 3-[2-(2,2-dimethyl-4-phenyltetrahydropyran-4-yl)ethylamino]phenol; 3-[[2-(2,2-dimethyl-4-phenyltetrahydro-2H-pyran-4-yl)-ethyl]amino]-N,N-dimethylbenzenesulfonamide; 3-[[2-(2,2-dimethyl-4-phenyltetrahydro-2H-pyran-4-yl)-ethyl]amino]benzonitrile; 4-chloro-N-[2-(2,2-dimethyl-4-phenyltetrahydro-2H-pyran-4-yl)ethyl]-3-methylaniline; 4-chloro-N-[2-(2,2-dimethyl-4-phenyltetrahydro-2H-pyran-4-yl)ethyl]aniline; 4-tert-butyl-N-[2-(2,2-dimethyl-4-phenyltetrahydro-2H-pyran-4-yl)ethyl]aniline; 4-[[2-(2,2-dimethyl-4-phenyltetrahydro-2H-pyran-4-yl)-ethyl]amino]benzenesulfonamide; 4-[[2-(2,2-dimethyl-4-phenyltetrahydro-2H-pyran-4-yl)-ethyl]amino]benzonitrile; cysmethynil (relatively potent in vitro inhibitor); ethyl 4-[[2-(2,2-dimethyl-4-phenyltetrahydro-2H-pyran-4-yl)ethyl]amino]benzoate; FTI-2628; N'-[2-(2,2-dimethyl-4-phenyltetrahydro-2H-pyran-4-yl)-ethyl]-N,N-dimethylbenzene-1,3-diamine; N-(3-chlorophenyl)-2-(2,2-dimethyl-4-phenyltetrahydropyran-4-yl)acetamide; N-(3-[[2-(2,2-dimethyl-4-phenyltetrahydro-2H-pyran-4-yl)-ethyl]amino]phenyl)acetamide; N-benzyl-N-[2-(2,2-dimethyl-4-phenyltetrahydro-2H-pyran-4-yl)ethyl]furan-2-carboxamide; N-[2-(2,2,6,6-tetramethyl-4-phenyltetrahydropyran-4-yl)-ethyl]aniline; N-[2-(2,2,6,6-tetramethyl-4-phenyltetrahydrothiopyran-4-yl)ethyl]aniline; N-[2-(2,2-dimethyl-4-phenyltetrahydro-2H-pyran-4-yl)-ethyl]-2-methylaniline
Inhibitors (-): N-[2-(2,2-dimethyl-4-phenyltetrahydro-2H-pyran-4-yl)-ethyl]-3,4-dimethoxyaniline; N-[2-(2,2-dimethyl-4-phenyltetrahydro-2H-pyran-4-yl)-ethyl]-3,5-dimethylaniline; N-[2-(2,2-dimethyl-4-phenyltetrahydro-2H-pyran-4-yl)-ethyl]-3-(trifluoromethoxy)aniline; N-[2-(2,2-dimethyl-4-phenyltetrahydro-2H-pyran-4-yl)-ethyl]-3-(trifluoromethyl)aniline; N-[2-(2,2-dimethyl-4-phenyltetrahydro-2H-pyran-4-yl)-ethyl]-3-ethylaniline; N-[2-(2,2-dimethyl-4-phenyltetrahydro-2H-pyran-4-yl)-ethyl]-3-fluoroaniline; N-[2-(2,2-dimethyl-4-phenyltetrahydro-2H-pyran-4-yl)-ethyl]-3-isopropylaniline; N-[2-(2,2-dimethyl-4-phenyltetrahydro-2H-pyran-4-yl)-ethyl]-3-methoxy-4-methylaniline; N-[2-(2,2-dimethyl-4-phenyltetrahydro-2H-pyran-4-yl)-ethyl]-3-methoxyaniline; N-[2-(2,2-dimethyl-4-phenyltetrahydro-2H-pyran-4-yl)-ethyl]-3-methylaniline; N-[2-(2,2-dimethyl-4-phenyltetrahydro-2H-pyran-4-yl)-ethyl]-4-(trifluoromethoxy)aniline; N-[2-(2,2-dimethyl-4-phenyltetrahydro-2H-pyran-4-yl)-ethyl]-4-fluoroaniline; N-[2-(2,2-dimethyl-4-phenyltetrahydro-2H-pyran-4-yl)-ethyl]-4-isopropylaniline; N-[2-(2,2-dimethyl-4-phenyltetrahydro-2H-pyran-4-yl)-ethyl]-4-methoxyaniline; N-[2-(2,2-dimethyl-4-phenyltetrahydro-2H-pyran-4-yl)-ethyl]-4-methylaniline; N-[2-(2,2-dimethyl-4-phenyltetrahydro-2H-pyran-4-yl)-ethyl]-N,3-dimethylaniline; N-[2-(2,2-dimethyl-4-phenyltetrahydro-2H-pyran-4-yl)-ethyl]-N-methylaniline; N-[2-(2,2-dimethyl-4-phenyltetrahydro-2H-pyran-4-yl)-ethyl]-N-phenylacetamide; N-[2-(2,2-dimethyl-4-phenyltetrahydro-2H-pyran-4-yl)-ethyl]aniline; N-[2-(2,2-dimethyl-4-phenyltetrahydro-2H-pyran-4-yl)ethyl]-3,4-dimethylaniline; N-[2-(2,2-dimethyl-4-phenyltetrahydro-2H-pyran-4-yl)ethyl]-3-nitroaniline; N-[2-(2,2-dimethyl-4-phenyltetrahydro-2H-pyran-4-yl)ethyl]-4-nitroaniline; N-[3-(2,2-dimethyltetrahydro-2H-pyran-4-yl)-3-(2-methoxyphenyl)propyl]-N-(4-methoxybenzyl)furan-2-carboxamide (the inhibitor is competitive with respect to a prenylated methyl acceptor substrate but noncompetitive toward the S-adenosyl-L-methionine); [2-(2,2-dimethyl-4-p-tolyltetrahydropyran-4-yl)ethyl]-(3-methoxyphenyl)amine; [2-(2,2-dimethyl-4-phenyltetrahydro-2H-pyran-4-yl)ethyl]-(2-fluorophenyl)amine; [2-(2,2-dimethyl-4-phenyltetrahydropyran-4-yl)ethyl]-(2-fluoro-4-methylphenyl)amine; [2-(2,2-dimethyl-4-phenyltetrahydropyran-4-yl)ethyl]-(3-fluoro-4-methoxyphenyl)amine; [2-(2,2-dimethyl-4-thiophen-2-yltetrahydropyran-4-yl)-ethyl]-(3-methoxyphenyl)amine; [2-(2,2-dimethyl-4-thiophen-2-yltetrahydropyran-4-yl)-ethyl]phenylamine; [2-[4-(3-chlorophenyl)-2,2-dimethyltetrahydropyran-4-yl]-ethyl]-(3-methoxyphenyl)amine; [2-[4-(3-fluoro-phenyl)-2,2-dimethyltetrahydropyran-4-yl]-ethyl]-(3-methoxyphenyl)amine; [2-[4-(4-chlorophenyl)-2,2-dimethyltetrahydropyran-4-yl]-ethyl]-(3-methoxyphenyl)amine; [2-[4-(4-fluorophenyl)-2,2-dimethyltetrahydropyran-4-yl]-ethyl]-(3-methoxyphenyl)amine
IC50: 0.0000013 mM for 3-methoxy-N-[2-(2,2,6,6-tetramethyl-4-phenyltetrahydropyran-4-yl)ethyl]aniline (in 100 mM HEPES, pH 7.5, 5 mM MgCl2, at 22°C); 0.0000038 mM for (3-chlorophenyl)-[2-(2,2-dimethyl-4-thiophen-2-yltetrahydropyran-4-yl)ethyl]amine (in 100 mM HEPES, pH 7.5, 5 mM MgCl2, at 22°C); 0.000008 mM for [2-[4-(3-fluoro-phenyl)-2,2-dimethyltetrahydropyran-4-yl]-ethyl]-(3-methoxyphenyl)amine (in 100 mM HEPES, pH 7.5, 5 mM MgCl2, at 22°C); 0.000015 mM for N-[2-(2,2-dimethyl-4-phenyltetrahydro-2H-pyran-4-yl)-ethyl]-3-methoxyaniline (in 100 mM HEPES, pH 7.5, 5 mM MgCl2, at 22°C); 0.000015 mM for N-[2-(2,2,6,6-tetramethyl-4-phenyltetrahydropyran-4-yl)-ethyl]aniline (in 100 mM HEPES, pH 7.5, 5 mM MgCl2, at 22°C); 0.000019 mM for [2-(2,2-dimethyl-4-thiophen-2-yltetrahydropyran-4-yl)-ethyl]-(3-methoxyphenyl)amine (in 100 mM HEPES, pH 7.5, 5 mM MgCl2, at 22°C); 0.000025 mM for 3-chloro-N-[2-(2,2-dimethyl-4-phenyltetrahydro-2H-pyran-4-yl)ethyl]aniline (in 100 mM HEPES, pH 7.5, 5 mM MgCl2, at 22°C); 0.000025 mM for (3-chloro-4-fluorophenyl)-[2-(2,2-dimethyl-4-phenyltetrahydropyran-4-yl)ethyl]amine (in 100 mM HEPES, pH 7.5, 5 mM MgCl2, at 22°C); 0.000026 mM for N-[2-(2,2-dimethyl-4-phenyltetrahydro-2H-pyran-4-yl)ethyl]-3-nitroaniline (in 100 mM HEPES, pH 7.5, 5 mM MgCl2, at 22°C); 0.000031 mM for N-[2-(2,2-dimethyl-4-phenyltetrahydro-2H-pyran-4-yl)-ethyl]-3-methylaniline (in 100 mM HEPES, pH 7.5, 5 mM MgCl2, at 22°C); 0.000031 mM for N-[2-(2,2-dimethyl-4-phenyltetrahydro-2H-pyran-4-yl)-ethyl]-4-methylaniline (in 100 mM HEPES, pH 7.5, 5 mM MgCl2, at 22°C); 0.000031 mM for (3,5-difluoro-4-methoxyphenyl)-[2-(2,2-dimethyl-4-phenyltetrahydropyran-4-yl)ethyl]amine (in 100 mM HEPES, pH 7.5, 5 mM MgCl2, at 22°C); 0.000032 mM for (5-chloro-2-fluorophenyl)-[2-(2,2-dimethyl-4-phenyltetrahydropyran-4-yl)ethyl]amine (in 100 mM HEPES, pH 7.5, 5 mM MgCl2, at 22°C); 0.00004 mM for N-[2-(2,2-dimethyl-4-phenyltetrahydro-2H-pyran-4-yl)-ethyl]-3-ethylaniline (in 100 mM HEPES, pH 7.5, 5 mM MgCl2, at 22°C); 0.000049 mM for 3-chloro-N-[2-(2,2-dimethyl-4-phenyltetrahydro-2H-pyran-4-yl)ethyl]-4-methylaniline (in 100 mM HEPES, pH 7.5, 5 mM MgCl2, at 22°C); 0.000052 mM for N-[2-(2,2-dimethyl-4-phenyltetrahydro-2H-pyran-4-yl)-ethyl]-3-fluoroaniline (in 100 mM HEPES, pH 7.5, 5 mM MgCl2, at 22°C); 0.000054 mM for N-[2-(2,2-dimethyl-4-phenyltetrahydro-2H-pyran-4-yl)-ethyl]-3,5-dimethylaniline (in 100 mM HEPES, pH 7.5, 5 mM MgCl2, at 22°C); 0.000066 mM for 3-[[2-(2,2-dimethyl-4-phenyltetrahydro-2H-pyran-4-yl)-ethyl]amino]benzonitrile (in 100 mM HEPES, pH 7.5, 5 mM MgCl2, at 22°C); 0.000069 mM for N-[2-(2,2-dimethyl-4-phenyltetrahydro-2H-pyran-4-yl)ethyl]-3,4-dimethylaniline (in 100 mM HEPES, pH 7.5, 5 mM MgCl2, at 22°C); 0.00009 mM for N-[2-(2,2-dimethyl-4-phenyltetrahydro-2H-pyran-4-yl)-ethyl]-3-methoxy-4-methylaniline (in 100 mM HEPES, pH 7.5, 5 mM MgCl2, at 22°C); 0.00009 mM for N-[2-(2,2-dimethyl-4-phenyltetrahydro-2H-pyran-4-yl)-ethyl]-3-(trifluoromethoxy)aniline (in 100 mM HEPES, pH 7.5, 5 mM MgCl2, at 22°C); 0.0001 mM for [2-[4-(4-fluorophenyl)-2,2-dimethyltetrahydropyran-4-yl]-ethyl]-(3-methoxyphenyl)amine (in 100 mM HEPES, pH 7.5, 5 mM MgCl2, at 22°C); 0.00012 mM for N-benzyl-N-[2-(2,2-dimethyl-4-phenyltetrahydro-2H-pyran-4-yl)ethyl]furan-2-carboxamide (in 100 mM HEPES, pH 7.5, 5 mM MgCl2, at 22°C); 0.000123 mM for 4-[[2-(2,2-dimethyl-4-phenyltetrahydro-2H-pyran-4-yl)-ethyl]amino]benzonitrile (in 100 mM HEPES, pH 7.5, 5 mM MgCl2, at 22°C); 0.000131 mM for N'-[2-(2,2-dimethyl-4-phenyltetrahydro-2H-pyran-4-yl)-ethyl]-N,N-dimethylbenzene-1,3-diamine (in 100 mM HEPES, pH 7.5, 5 mM MgCl2, at 22°C); 0.000132 mM for N-[2-(2,2-dimethyl-4-phenyltetrahydro-2H-pyran-4-yl)-ethyl]-4-isopropylaniline (in 100 mM HEPES, pH 7.5, 5 mM MgCl2, at 22°C); 0.00016 mM for [2-(2,2-dimethyl-4-phenyltetrahydropyran-4-yl)ethyl]-(3-fluoro-4-methoxyphenyl)amine (in 100 mM HEPES, pH 7.5, 5 mM MgCl2, at 22°C); 0.000167 mM for N-[2-(2,2-dimethyl-4-phenyltetrahydro-2H-pyran-4-yl)-ethyl]-3-isopropylaniline (in 100 mM HEPES, pH 7.5, 5 mM MgCl2, at 22°C)
IC50: 0.000168 mM for N-[2-(2,2-dimethyl-4-phenyltetrahydro-2H-pyran-4-yl)-ethyl]-4-fluoroaniline (in 100 mM HEPES, pH 7.5, 5 mM MgCl2, at 22°C); 0.00017 mM for 3,5-dichloro-N-[2-(2,2-dimethyl-4-phenyltetrahydro-2H-pyran-4-yl)ethyl]aniline (in 100 mM HEPES, pH 7.5, 5 mM MgCl2, at 22°C); 0.000181 mM for 3,4-dichloro-N-[2-(2,2-dimethyl-4-phenyltetrahydro-2Hpyran-4-yl)ethyl]aniline (in 100 mM HEPES, pH 7.5, 5 mM MgCl2, at 22°C); 0.000184 mM for N-[2-(2,2-dimethyl-4-phenyltetrahydro-2H-pyran-4-yl)-ethyl]-4-(trifluoromethoxy)aniline (in 100 mM HEPES, pH 7.5, 5 mM MgCl2, at 22°C); 0.00019 mM for [2-[4-(3-chlorophenyl)-2,2-dimethyltetrahydropyran-4-yl]-ethyl]-(3-methoxyphenyl)amine (in 100 mM HEPES, pH 7.5, 5 mM MgCl2, at 22°C); 0.00027 mM for N-[2-(2,2-dimethyl-4-phenyltetrahydro-2H-pyran-4-yl)-ethyl]-4-methoxyaniline (in 100 mM HEPES, pH 7.5, 5 mM MgCl2, at 22°C); 0.00027 mM for [2-(2,2-dimethyl-4-thiophen-2-yltetrahydropyran-4-yl)-ethyl]phenylamine (in 100 mM HEPES, pH 7.5, 5 mM MgCl2, at 22°C); 0.0003 mM for [2-(2,2-dimethyl-4-phenyltetrahydropyran-4-yl)ethyl]-(2-fluoro-4-methylphenyl)amine (in 100 mM HEPES, pH 7.5, 5 mM MgCl2, at 22°C); 0.000308 mM for 4-chloro-N-[2-(2,2-dimethyl-4-phenyltetrahydro-2H-pyran-4-yl)ethyl]-3-methylaniline (in 100 mM HEPES, pH 7.5, 5 mM MgCl2, at 22°C); 0.00031 mM for 2-[[2-(2,2-dimethyl-4-phenyltetrahydro-2H-pyran-4-yl)ethyl](phenyl)amino]-1-(furan-2-yl)ethanone (in 100 mM HEPES, pH 7.5, 5 mM MgCl2, at 22°C); 0.00036 mM for 4-chloro-N-[2-(2,2-dimethyl-4-phenyltetrahydro-2H-pyran-4-yl)ethyl]aniline (in 100 mM HEPES, pH 7.5, 5 mM MgCl2, at 22°C); 0.00038 mM for N-[2-(2,2-dimethyl-4-phenyltetrahydro-2H-pyran-4-yl)-ethyl]-3-(trifluoromethyl)aniline (in 100 mM HEPES, pH 7.5, 5 mM MgCl2, at 22°C); 0.00042 mM for 3-methoxy-N-[2-(2,2,6,6-tetramethyl-4-phenyltetrahydrothiopyran-4-yl)ethyl]aniline (in 100 mM HEPES, pH 7.5, 5 mM MgCl2, at 22°C); 0.00046 mM for 3-chloro-4-methyl-N-[2-(4-phenyltetrahydro-2H-pyran-4-yl)-ethyl]aniline (in 100 mM HEPES, pH 7.5, 5 mM MgCl2, at 22°C); 0.00047 mM for (4-chloro-3-fluorophenyl)-[2-(2,2-dimethyl-4-phenyltetrahydropyran-4-yl)ethyl]amine (in 100 mM HEPES, pH 7.5, 5 mM MgCl2, at 22°C); 0.00055 mM for [2-(2,2-dimethyl-4-phenyltetrahydro-2H-pyran-4-yl)ethyl]-(2-fluorophenyl)amine (in 100 mM HEPES, pH 7.5, 5 mM MgCl2, at 22°C); 0.000556 mM for 3-tert-butyl-N-[2-(2,2-dimethyl-4-phenyltetrahydro-2H-pyran-4-yl)ethyl]aniline (in 100 mM HEPES, pH 7.5, 5 mM MgCl2, at 22°C); 0.00063 mM for [2-[4-(4-chlorophenyl)-2,2-dimethyltetrahydropyran-4-yl]-ethyl]-(3-methoxyphenyl)amine (in 100 mM HEPES, pH 7.5, 5 mM MgCl2, at 22°C); 0.000652 mM for N-[2-(2,2-dimethyl-4-phenyltetrahydro-2H-pyran-4-yl)-ethyl]-3,4-dimethoxyaniline (in 100 mM HEPES, pH 7.5, 5 mM MgCl2, at 22°C); 0.000682 mM for N-[2-(2,2-dimethyl-4-phenyltetrahydro-2H-pyran-4-yl)ethyl]-4-nitroaniline (in 100 mM HEPES, pH 7.5, 5 mM MgCl2, at 22°C); 0.00076 mM for 4-tert-butyl-N-[2-(2,2-dimethyl-4-phenyltetrahydro-2H-pyran-4-yl)ethyl]aniline (in 100 mM HEPES, pH 7.5, 5 mM MgCl2, at 22°C); 0.000777 mM for 3-methoxy-N-[2-(4-phenyltetrahydro-2H-pyran-4-yl)ethyl]-aniline (in 100 mM HEPES, pH 7.5, 5 mM MgCl2, at 22°C); 0.001 mM for N-[2-(2,2,6,6-tetramethyl-4-phenyltetrahydrothiopyran-4-yl)ethyl]aniline (IC50 above 0.001 mM, in 100 mM HEPES, pH 7.5, 5 mM MgCl2, at 22°C); 0.001 mM for 3-methoxy-N-[2-(2,2,6,6-tetramethyl-4-phenyl-4-piperidyl)-ethyl]aniline (IC50 above 0.001 mM, in 100 mM HEPES, pH 7.5, 5 mM MgCl2, at 22°C); 0.001 mM for 3-chloro-N-[2-(2,2,6,6-tetramethyl-4-phenyl-4-piperidyl)-ethyl]aniline (IC50 above 0.001 mM, in 100 mM HEPES, pH 7.5, 5 mM MgCl2, at 22°C); 0.001 mM for 3-fluoro-N-[2-(2,2,6,6-tetramethyl-4-phenyl-4-piperidyl)-ethyl]aniline (IC50 above 0.001 mM, in 100 mM HEPES, pH 7.5, 5 mM MgCl2, at 22°C); 0.001 mM for 3-chloro-4-methyl-N-[2-(2,2,6,6-tetramethyl-4-phenyl-4-piperidyl)ethyl]aniline (IC50 above 0.001 mM, in 100 mM HEPES, pH 7.5, 5 mM MgCl2, at 22°C); 0.001 mM for 1-(2,2-dimethyl-4-phenyltetrahydropyran-4-yl)-3-(3-methoxphenyl)urea (IC50 above 0.001 mM, in 100 mM HEPES, pH 7.5, 5 mM MgCl2, at 22°C)
IC50: 0.001 mM for 1-(2,2-dimethyl-4-phenyltetrahydropyran-4-yl)-3-phenylthiourea (IC50 above 0.001 mM, in 100 mM HEPES, pH 7.5, 5 mM MgCl2, at 22°C); 0.001 mM for 1-(2,2-dimethyl-4-phenyltetrahydropyran-4-yl)-3-(3-fluorophenyl)thiourea (IC50 above 0.001 mM, in 100 mM HEPES, pH 7.5, 5 mM MgCl2, at 22°C); 0.00135 mM for N-(3-[[2-(2,2-dimethyl-4-phenyltetrahydro-2H-pyran-4-yl)-ethyl]amino]phenyl)acetamide (in 100 mM HEPES, pH 7.5, 5 mM MgCl2, at 22°C); 0.00234 mM for N-[2-(2,2-dimethyl-4-phenyltetrahydro-2H-pyran-4-yl)-ethyl]-N-phenylacetamide (in 100 mM HEPES, pH 7.5, 5 mM MgCl2, at 22°C); 0.00249 mM for 3-chloro-N-[2-(2,2,6,6-tetramethyl-4-phenyltetrahydrothiopyran-4-yl)ethyl]aniline (in 100 mM HEPES, pH 7.5, 5 mM MgCl2, at 22°C); 0.0027 mM for N-[2-(2,2-dimethyl-4-phenyltetrahydro-2H-pyran-4-yl)-ethyl]aniline (in 100 mM HEPES, pH 7.5, 5 mM MgCl2, at 22°C); 0.00288 mM for ethyl 4-[[2-(2,2-dimethyl-4-phenyltetrahydro-2H-pyran-4-yl)ethyl]amino]benzoate (in 100 mM HEPES, pH 7.5, 5 mM MgCl2, at 22°C); 0.00325 mM for 3-methyl-N-[2-(4-phenyltetrahydro-2H-pyran-4-yl)ethyl]-aniline (in 100 mM HEPES, pH 7.5, 5 mM MgCl2, at 22°C); 0.00325 mM for 3-fluoro-N-[2-(4-phenyltetrahydro-2H-pyran-4-yl)ethyl]-aniline (in 100 mM HEPES, pH 7.5, 5 mM MgCl2, at 22°C); 0.0035 mM for N-[3-(2,2-dimethyltetrahydro-2H-pyran-4-yl)-3-(2-methoxyphenyl)propyl]-N-(4-methoxybenzyl)furan-2-carboxamide (in 100 mM HEPES, pH 7.5, 5 mM MgCl2, at 22°C); 0.0036 mM for N-[2-(2,2-dimethyl-4-phenyltetrahydro-2H-pyran-4-yl)-ethyl]-2-methylaniline (in 100 mM HEPES, pH 7.5, 5 mM MgCl2, at 22°C); 0.00383 mM for 3-[[2-(2,2-dimethyl-4-phenyltetrahydro-2H-pyran-4-yl)-ethyl]amino]-N,N-dimethylbenzenesulfonamide (in 100 mM HEPES, pH 7.5, 5 mM MgCl2, at 22°C); 0.00383 mM for 3-chloro-N-[2-(4-phenyltetrahydro-2H-pyran-4-yl)ethyl]-aniline (in 100 mM HEPES, pH 7.5, 5 mM MgCl2, at 22°C); 0.00419 mM for [2-(2,2-dimethyl-4-p-tolyltetrahydropyran-4-yl)ethyl]-(3-methoxyphenyl)amine (in 100 mM HEPES, pH 7.5, 5 mM MgCl2, at 22°C); 0.005 mM for 3-[2-(2,2-dimethyl-4-phenyltetrahydropyran-4-yl)ethylamino]phenol (IC50 above 0.005 mM, in 100 mM HEPES, pH 7.5, 5 mM MgCl2, at 22°C); 0.005 mM for 3-[2-(2,2-dimethyl-4-phenyltetrahydropyran-4-yl)ethylamino]benzoic acid (IC50 above 0.005 mM, in 100 mM HEPES, pH 7.5, 5 mM MgCl2, at 22°C); 0.005 mM for 3-chloro-N-(3-chlorophenyl)-N-[2-(2,2,6,6-tetramethyl-4-phenyltetrahydropyran-4-yl)ethyl]aniline (IC50 above 0.005 mM, in 100 mM HEPES, pH 7.5, 5 mM MgCl2, at 22°C); 0.005 mM for 2-(2,2-dimethyl-4-phenyltetrahydropyran-4-yl)-N-phenylacetamide (IC50 above 0.005 mM, in 100 mM HEPES, pH 7.5, 5 mM MgCl2, at 22°C); 0.005 mM for 2-(2,2-dimethyl-4-phenyltetrahydropyran-4-yl)-N-(3-methoxyphenyl)acetamide (IC50 above 0.005 mM, in 100 mM HEPES, pH 7.5, 5 mM MgCl2, at 22°C); 0.005 mM for N-(3-chlorophenyl)-2-(2,2-dimethyl-4-phenyltetrahydropyran-4-yl)acetamide (IC50 above 0.005 mM, in 100 mM HEPES, pH 7.5, 5 mM MgCl2, at 22°C); 0.00985 mM for N-[2-(2,2-dimethyl-4-phenyltetrahydro-2H-pyran-4-yl)-ethyl]-N,3-dimethylaniline (in 100 mM HEPES, pH 7.5, 5 mM MgCl2, at 22°C); 0.01 mM for N-[2-(2,2-dimethyl-4-phenyltetrahydro-2H-pyran-4-yl)-ethyl]-N-methylaniline (IC50 above 0.01 mM, in 100 mM HEPES, pH 7.5, 5 mM MgCl2, at 22°C); 0.0125 mM for 3-methoxy-N-[2-[4-(4-methoxyphenyl)-2,2-dimethyltetrahydro-2H-pyran-4-yl]ethyl]aniline (in 100 mM HEPES, pH 7.5, 5 mM MgCl2, at 22°C); 0.0131 mM for 4-[[2-(2,2-dimethyl-4-phenyltetrahydro-2H-pyran-4-yl)-ethyl]amino]benzenesulfonamide (in 100 mM HEPES, pH 7.5, 5 mM MgCl2, at 22°C); 1 mM for 1-(3-chlorophenyl)-3-(2,2-dimethyl-4-phenyltetrahydropyran-4-yl)urea (IC50 above 0.001 mM, in 100 mM HEPES, pH 7.5, 5 mM MgCl2, at 22°C); 1 mM for 1-(2,2-dimethyl-4-phenyltetrahydropyran-4-yl)-3-(3-methoxyphenyl)thiourea (IC50 above 0.001 mM, in 100 mM HEPES, pH 7.5, 5 mM MgCl2, at 22°C); 1 mM for 1-(3-chlorophenyl)-3-(2,2-dimethyl-4-phenyltetrahydropyran-4-yl)thiourea (IC50 above 0.001 mM, in 100 mM HEPES, pH 7.5, 5 mM MgCl2, at 22°C)
Source tissue: DU-145 cell; PC-3 cell
Cloning: expressed in Sf9 insect cells
Names used: Icmt; isoprenylcysteine carboxyl methyltransferase